Ortholog: subtelomeric variable open reading frame
KEGG ortholog K13852
Symbol: STEVOR

[Pathways]
* Malaria (map05144)

[References]
* Cheng Q et al. stevor and rif are Plasmodium falciparum multicopy gene families which potentially encode variant antigens. Mol Biochem Parasitol 97:161-76 (1998) PMID:9879895
